Automatic matches of the figure's words to Homo sapiens gene names (unchecked): CLIC4, ITK, BTK, BMX, TXK, TEC, TNFAIP3, BIRC3, TNFSF10, IL1A, TRAF1, TNF, CCL8, TLR6, CXCL11, CD70, CXCL9

Caption: Nodes represent genes that are either upregulated (red), downregulated (green), or absent from our original differential expression analysis (white), but play an important role in the tumor-specific signaling network according to Ingenuity Pathway Analysis. The intensity of node color signifies the extent of change in expression of the respective gene relative to NK cells incubated in medium alone. Node shapes and the relationships between different genes are outlined in the figure legend.
Paper: Tumor- and cytokine-primed human natural killer cells exhibit distinct phenotypic and transcriptional signatures. May Sabry, et al. PLoS One. 2019;14(6):e0218674. PMC6594622, F5
Pathway figure: Tumor- and cytokine-primed human natural killer cells exhibit distinct phenotypic and transcriptional signatures
